# Argininosuccinate lyase (ASL, UniProt P04424)

Organism: Homo sapiens
EC: 4.3.2.1
Copies in the complex: 4

## Reactions catalysed
2 Argininosuccinic acid => Fumaric acid + L-Arginine
Argininosuccinic acid => Fumaric acid + L-Arginine